Caption: Experimental methods and design. A, Low-magnification infrared differential interference contrast image of TC slice preparation with two recording electrodes in the TRN and their respective recorded somata, labeled TRN 1 and TRN 2. IC, Internal capsule; VPL, ventral posterolateral nucleus; VPM, ventral posteromedial nucleus; S1 cortex, primary somatosensory cortex. B, High-magnification image showing an electrically coupled pair of neurons in the TRN with their whole-cell recording electrodes. C, Schematic of an electrically coupled pair of TRN neurons with their recording electrodes and their voltage responses to alternating hyperpolarizing current (Iinj) injected to each cell. The passive resistor is used as a symbol for the gap junctional (electrical) synapse. During Iinj1, TRN 1 responded with a direct voltage deflection (left gray trace), and TRN2 responded passively through the gap junctional synapse (left black trace). On the right is the reverse: TRN 2 received direct stimulation (black trace), and TRN 1 responded via the gap junctional synapse. Voltage traces from an actual recorded pair. D, Schematic diagram showing metabotropic glutamatergic (mGluR) G-protein-coupled signal cascades involved in the modulation of gap junctional synapses. Activation of group I (plum) and group II (teal) mGluRs, via Gs (purple), or Gi/o (aqua) proteins respectively converge on the same intracellular signaling pathway. ATP, Adenosine triphosphate. The question mark indicates the unknown effect on gap junctional strength of PKA phosphorylation.
Paper: Activation of Group I and Group II Metabotropic Glutamate Receptors Causes LTD and LTP of Electrical Synapses in the Rat Thalamic Reticular Nucleus. Zemin Wang, et al. J Neurosci. 2015 May 13;35(19):7616-7625. PMC6705436, Figure 1
Pathway figure: Experimental methods and design
